pyruvate fermentation to (R)-acetoin I

Source: MetaCyc pathway diagram

Processes:
1. 2 pyruvate + H+ => (S)-2-acetolactate + CO2
   catalysed by: Als; AHASI (IlvB, IlvN) (needs or is activated by FAD, thiamine diphosphate, Mg2+) (inhibited by val, leu, 2-oxobutanoate); AHAS (IlvG, IlvM) (needs or is activated by thiamine diphosphate, FAD) (inhibited by sulfometuron methyl, glyoxylate); acetohydroxy-acid synthase (IlvB, IlvN) (needs or is activated by a flavin, Mg2+, thiamine diphosphate) (inhibited by val, ile); acetolactate synthase / acetohydroxybutanoate synthase (IlvI, IlvH) (needs or is activated by FAD, thiamine diphosphate, Mg2+) (inhibited by val, sulfometuron methyl, leu, ile); AHAS (IlvH, IlvB) (needs or is activated by thiamine diphosphate, FAD) (inhibited by 3-methyl-2-oxobutanoate, (2R)-2,3-dihydroxy-3-methylbutanoate, val, leu, ile); BudB
2. H+ + A + (S)-2-acetolactate => CO2 + A(H2) + diacetyl
3. NADH + H+ + diacetyl => (R)-acetoin + NAD+

Identifier: PWY-5938
